Pathway figure: The pathway linking hypoxia and HIF1A activation with inflammation and tumor progression
Paper: Modulators of HIF1α and NFkB in Cancer Treatment: Is it a Rational Approach for Controlling Malignant Progression?. Marco Tafani, et al. Front Pharmacol. 2013;4:13. PMC3569619, F1
Automatic matches of the figure's words to Homo sapiens gene names (unchecked): CXCL13, PF4, CXCL11, CXCL9, REL, CXCL6, TERT, RELB, PPBP, CXCL1, CXCL5, NFKB2, CXCL10, RELA, CXCL14, CXCL2, CXCL8, NFKB1, CXCL3, CXCL12

Caption: Schematic representation of the pathway linking hypoxia and HIF1α activation with inflammation and tumor progression.
